Gastric chief cells
Organism: Homo sapiens
Source: PanglaoDB, cell type

Members (10):
ANPEP, BHLHA15, CHIA, CHRM3, EGFR, KCNQ1, LEP, LGR5, PRKCZ, RAB3D